Saul-Wilson syndrome
KEGG disease H03024
Category: Congenital malformation

Saul-Wilson syndrome (SWILS) is a rare skeletal dysplasia with characteristic dysmorphic and radiographic findings, as well as early developmental delay, primarily involving speech, with eventual normal cognition. It has been reported that affected individuals harbored heterozygous de novo variants in COG4, which encodes a component of the conserved oligomeric Golgi (COG) trafficking complex.

Genes
- COG4 (component of oligomeric golgi complex 4)

Classification
- Human diseases in ICD-11 classification > 20 Developmental anomalies > Multiple developmental anomalies or syndromes > LD24  Syndromes with skeletal anomalies as a major feature

Cross-references
- ICD-11: LD24.D
- OMIM: 618150

References
- Ferreira CR et al. A Recurrent De Novo Heterozygous COG4 Substitution Leads to Saul-Wilson Syndrome, Disrupted Vesicular Trafficking, and Altered Proteoglycan Glycosylation. Am J Hum Genet 103:553-567 (2018) doi:10.1016/j.ajhg.2018.09.003
